azadirachtin
Mus musculus, Comparative Toxicogenomics Database, MeSH C010329

Azadirachtin results in increased expression of mRNA:
- Bmp2, Esr1, Esr2, Runx2 (PMID 31225646)

Azadirachtin results in increased expression of protein:
- Bmp2, Esr1, Esr2, Runx2 (PMID 31225646)

Azadirachtin results in decreased expression of mRNA:
- Acp5, Tnf, Tnfrsf11a (PMID 31225646)

Azadirachtin results in increased phosphorylation of protein:
- Mapk1, Mapk3 (PMID 31225646)

Azadirachtin results in increased expression of protein modified form:
- Smad1 (PMID 31225646)

Interactions in context:
- azadirachtin inhibits the reaction [Estrogens deficiency results in increased expression of ACP5 mRNA] (PMID 31225646)
- azadirachtin inhibits the reaction [Estrogens deficiency results in increased expression of BGLAP protein] (PMID 31225646)
- 1,3-bis(4-hydroxyphenyl)-4-methyl-5-(4-(2-piperidinylethoxy)phenol)-1H-pyrazole inhibits the reaction [azadirachtin results in increased expression of ESR1 mRNA] (PMID 31225646)
- 1,3-bis(4-hydroxyphenyl)-4-methyl-5-(4-(2-piperidinylethoxy)phenol)-1H-pyrazole inhibits the reaction [azadirachtin results in increased expression of ESR1 protein] (PMID 31225646)
- azadirachtin inhibits the reaction [Estrogens deficiency results in decreased expression of ESR1 mRNA] (PMID 31225646)
- ESR1 protein promotes the reaction [azadirachtin results in increased expression of RUNX2 mRNA] (PMID 31225646)
- ESR1 protein promotes the reaction [azadirachtin results in increased expression of RUNX2 protein] (PMID 31225646)
- azadirachtin inhibits the reaction [Estrogens deficiency results in decreased expression of ESR2 mRNA] (PMID 31225646)
- azadirachtin inhibits the reaction [Estrogens deficiency results in increased expression of TNFRSF11A mRNA] (PMID 31225646)

Effects on cell and tissue processes:
- azadirachtin inhibits the reaction [Estrogens deficiency results in decreased bone morphogenesis], in Femur, Cancellous Bone (PMID 31225646)
- azadirachtin inhibits the reaction [Estrogens deficiency results in decreased bone morphogenesis], in Femur, Cortical Bone (PMID 31225646)
- azadirachtin inhibits the reaction [Estrogens deficiency results in increased negative regulation of alkaline phosphatase activity], in Osteoblasts (PMID 31225646)
- azadirachtin results in increased negative regulation of apoptotic process, in Osteoblasts, Cells, Cultured (PMID 31225646)
- azadirachtin inhibits the reaction [Estrogens deficiency results in increased negative regulation of bone mineralization], in Osteoblasts (PMID 31225646)
- 1,3-bis(4-hydroxyphenyl)-4-methyl-5-(4-(2-piperidinylethoxy)phenol)-1H-pyrazole inhibits the reaction [azadirachtin results in increased positive regulation of alkaline phosphatase activity], in Osteoblasts, Cells, Cultured (PMID 31225646)
- azadirachtin results in increased positive regulation of alkaline phosphatase activity, in Osteoblasts, Cells, Cultured (PMID 31225646)
- azadirachtin results in increased positive regulation of G1/S transition of mitotic cell cycle, in Osteoblasts, Cells, Cultured (PMID 31225646)
- azadirachtin results in increased positive regulation of intracellular estrogen receptor signaling pathway, in Osteoblasts, Cells, Cultured (PMID 31225646)
- azadirachtin inhibits the reaction [Estrogens deficiency results in increased positive regulation of osteoclast differentiation], in Osteoblasts (PMID 31225646)
- azadirachtin inhibits the reaction [[TNFSF11 protein co-treated with CSF1 protein] results in increased positive regulation of osteoclast differentiation], in Bone Marrow, Cells, Cultured (PMID 31225646)
